WILLIGE_GA3-TREATMENT_GA1-ALLELE_DN
Arabidopsis thaliana, PlantGSEA

Repressed by 100 ?M GA3 treatment (1 hour) in a ga1 allele (SALK_109115, Columbia ecotype) (Table 1 PubmedID:17416730)

Collection: Literature

Genes (118):
ABCG22 ABS2 AIG1 APK4 ASG5 AST91 AT1G17830 AT1G21060 AT1G28190 AT1G29270 AT1G33790 AT1G52770 AT1G60590 AT1G63840 AT2G12290 AT2G28400 AT2G39710 AT2G39980 AT2G40435 AT3G02910 AT3G11280 AT3G15570 AT3G19200 AT3G22104 AT3G26960
AT3G27880 AT3G60290 AT3G63210 AT4G04630 AT4G16447 AT4G27300 AT4G31330 AT4G32800 AT5G06790 AT5G17760 AT5G19340 AT5G19730 AT5G20110 AT5G20820 AT5G25210 AT5G28300 AT5G39220 AT5G40540 AT5G47610 AT5G48800 AT5G50130 AT5G53420 AT5G60400 AT5G61520 AT5G65040
ATMYC1 BAS1 BKI1 BR6OX2 BT4 BZS1 CGA1 CRK12 cycp3;1 CYP711A1 CYP81F2 CYP96A12 CYS2 EDA39 ERF12 ERF2 ESE3 EXPA10 EXPA11 FAH1 GA20OX1 GA20OX2 GA20OX3 GA3OX1 GID1A
GID1B GNC GSTU6 HSFB4 IQD22 IQD24 KICP-02 LBD4 LBO1 LSH3 MYB96 NAC047 NAC1 NUDX25 OZF2 PAP1 PLPB PP2-A11 PTR3 RD26 RIPK RTFL8 SAUR36 SAUR9 SCL3
SGR5 SIB2 SLY1 SOL1 SPCH ST2A TPR12 TRM13 TRM28 UBC17 UGT76E11 UGT85A1 WRKY47 WRKY70 XERICO XF1 ZF14 ZIP11
